Model of the effect of ethylene on the alleviation of chilling injury via ERF signaling pathway
Effect of Ethylene on Cell Wall and Lipid Metabolism during Alleviation of Postharvest Chilling Injury in Peach. Yongchao Zhu, et al. Cells. 2019 Dec;8(12):1612. PMC6952997, F12

Model of the effect of ethylene on the alleviation of chilling injury via ERF signaling pathway. The genes, enzymes and processes in red denote promotive effects of ethylene, with those in green refer to inhibitive effects, as indicated by difference analysis for gene expression and metabolites using one-way ANOVA. ER, endoplasmic reticulum; PL, phospholipid. Other abbreviations are defined in the legends to , , and .

Automatic matches of the figure's words to Homo sapiens gene names (unchecked): SLC31A1, EHF, GAL, FAH, MECR
